Oxygen (part 7 of 15)
Homo sapiens, Comparative Toxicogenomics Database, MeSH D010100

- Curcumin inhibits the reaction [Oxygen deficiency results in increased expression of IL12A mRNA] (PMID 23452621)
- Genistein inhibits the reaction [Oxygen deficiency results in increased expression of IL12A mRNA] (PMID 23452621)
- Plant Extracts inhibits the reaction [Oxygen deficiency results in increased expression of IL12A mRNA] (PMID 23452621)
- Resveratrol inhibits the reaction [Oxygen deficiency results in increased expression of IL12A mRNA] (PMID 23452621)
- 3,5-bis(2-fluorobenzylidene)piperidin-4-one inhibits the reaction [Oxygen deficiency results in increased expression of IL12B mRNA] (PMID 23452621)
- Curcumin inhibits the reaction [Oxygen deficiency results in increased expression of IL12B mRNA] (PMID 23452621)
- Genistein inhibits the reaction [Oxygen deficiency results in increased expression of IL12B mRNA] (PMID 23452621)
- Plant Extracts inhibits the reaction [Oxygen deficiency results in increased expression of IL12B mRNA] (PMID 23452621)
- Resveratrol inhibits the reaction [Oxygen deficiency results in increased expression of IL12B mRNA] (PMID 23452621)
- IL15 protein affects the reaction [Oxygen deficiency results in increased expression of TKTL1 mRNA] (PMID 27129235)
- [IL15 protein co-treated with Oxygen deficiency] results in increased expression of PGK1 mRNA (PMID 27129235)
- [IL15 protein co-treated with Oxygen deficiency] results in increased expression of PKM mRNA (PMID 27129235)
- [IL15 protein co-treated with Oxygen deficiency] results in increased expression of TPI1 mRNA (PMID 27129235)
- IL15 protein promotes the reaction [Oxygen deficiency results in increased expression of PDK1 mRNA] (PMID 27129235)
- IL15 protein promotes the reaction [Oxygen deficiency results in increased expression of PFKFB3 mRNA] (PMID 27129235)
- 2-tert-butylhydroquinone promotes the reaction [Oxygen deficiency results in increased expression of IL17D protein] (PMID 34023435)
- bellidifolin inhibits the reaction [[Oxygen deficiency co-treated with Glucose deficiency] results in increased secretion of IL18 protein] (PMID 37127800)
- [Oxygen deficiency co-treated with Glucose deficiency] results in increased secretion of IL18 protein (PMID 37127800)
- Oxygen deficiency inhibits the reaction [TNF protein results in increased expression of IL1A protein] (PMID 8702551)
- Oxygen deficiency results in decreased stability of and results in decreased expression of IL1A mRNA (PMID 8702551)
- Oxygen promotes the reaction [TNF protein results in increased expression of IL1A protein] (PMID 24024155)
- SOD2 protein promotes the reaction [Oxygen deficiency inhibits the reaction [TNF protein results in increased expression of IL1A protein]] (PMID 8702551)
- SOD2 protein promotes the reaction [Oxygen deficiency results in decreased expression of IL1A protein] (PMID 8702551)
- 2-(4-morpholinyl)-8-phenyl-4H-1-benzopyran-4-one inhibits the reaction [Oxygen deficiency results in increased expression of IL1B mRNA] (PMID 26974319)
- 2-(4-morpholinyl)-8-phenyl-4H-1-benzopyran-4-one inhibits the reaction [Oxygen deficiency results in increased secretion of IL1B protein] (PMID 26974319)
- alpha-cyano-(3,4-dihydroxy)-N-benzylcinnamide promotes the reaction [Folic Acid inhibits the reaction [Oxygen deficiency results in increased expression of IL1B mRNA]] (PMID 29685624)
- bellidifolin inhibits the reaction [[Oxygen deficiency co-treated with Glucose deficiency] results in increased secretion of IL1B protein] (PMID 37127800)
- cobaltiprotoporphyrin inhibits the reaction [IL1B protein inhibits the reaction [Oxygen deficiency results in increased expression of SOX9 protein]] (PMID 23406266)
- cobaltiprotoporphyrin inhibits the reaction [[Oxygen deficiency co-treated with IL1B protein] results in increased expression of TNF protein] (PMID 23406266)
- Folic Acid inhibits the reaction [Oxygen deficiency results in increased expression of IL1B mRNA] (PMID 26974319, 29685624)
- Folic Acid inhibits the reaction [Oxygen deficiency results in increased secretion of IL1B protein] (PMID 26974319, 29685624)
- [IL1B protein co-treated with Oxygen deficiency] results in increased degradation of NFKBIA protein (PMID 14652683)
- IL1B protein inhibits the reaction [Oxygen deficiency results in increased expression of SOX9 protein] (PMID 23406266)
- KC7F2 compound inhibits the reaction [Oxygen deficiency results in increased expression of IL1B mRNA] (PMID 26974319)
- KC7F2 compound inhibits the reaction [Oxygen deficiency results in increased secretion of IL1B protein] (PMID 26974319)
- [Oxygen deficiency co-treated with Glucose deficiency] results in increased secretion of IL1B protein (PMID 37127800)
- [Oxygen deficiency co-treated with IL1B protein] results in increased expression of TNF protein (PMID 23406266)
- Oxygen deficiency inhibits the reaction [darinaparsin results in decreased expression of IL1B mRNA] (PMID 22535156)
- Oxygen deficiency promotes the reaction [Lipopolysaccharides results in increased expression of IL1B mRNA] (PMID 40024754)
- 2-tert-butylhydroquinone promotes the reaction [Oxygen deficiency results in increased expression of IL4 protein] (PMID 34023435)
- 1-Methyl-4-phenylpyridinium inhibits the reaction [Oxygen deficiency results in increased expression of IL6 protein] (PMID 11950692)
- 2-tert-butylhydroquinone promotes the reaction [Oxygen deficiency results in increased expression of IL6 protein] (PMID 34023435)
- diphenyleneiodonium inhibits the reaction [Oxygen deficiency results in increased expression of IL6 mRNA] (PMID 11950692)
- heclin inhibits the reaction [LINC01588 mRNA inhibits the reaction [Oxygen deficiency results in increased secretion of IL6 protein]] (PMID 35258167)
- LINC01588 mRNA inhibits the reaction [Oxygen deficiency results in increased secretion of IL6 protein] (PMID 35258167)
- [Oxygen deficiency co-treated with Nitrogen Dioxide] results in increased expression of IL6 mRNA (PMID 39529574)
- Rotenone inhibits the reaction [Oxygen deficiency results in increased expression of IL6 mRNA] (PMID 11950692)
- Rotenone inhibits the reaction [Oxygen deficiency results in increased expression of IL6 protein] (PMID 11950692)
- 1-cyclopropyl-4-(4-((5-methyl-3-(3-(4-(trifluoromethoxy)phenyl)-1,2,4-oxadiazol-5-yl)-1H-pyrazol-1-yl)methyl)pyridin-2-yl)piperazine inhibits the reaction [Oxygen deficiency results in increased expression of INSIG2 mRNA] (PMID 24403227)
- 3,5-bis(2-fluorobenzylidene)piperidin-4-one inhibits the reaction [Oxygen deficiency results in increased expression of IRAK1 mRNA] (PMID 23452621)
- Curcumin inhibits the reaction [Oxygen deficiency results in increased expression of IRAK1 mRNA] (PMID 23452621)
- Genistein inhibits the reaction [Oxygen deficiency results in increased expression of IRAK1 mRNA] (PMID 23452621)
- Plant Extracts inhibits the reaction [Oxygen deficiency results in increased expression of IRAK1 mRNA] (PMID 23452621)
- Resveratrol inhibits the reaction [Oxygen deficiency results in increased expression of IRAK1 mRNA] (PMID 23452621)
- 3,5-bis(2-fluorobenzylidene)piperidin-4-one inhibits the reaction [Oxygen deficiency results in increased expression of IRAK2 mRNA] (PMID 23452621)
- Curcumin inhibits the reaction [Oxygen deficiency results in increased expression of IRAK2 mRNA] (PMID 23452621)
- Genistein inhibits the reaction [Oxygen deficiency results in increased expression of IRAK2 mRNA] (PMID 23452621)
- Plant Extracts inhibits the reaction [Oxygen deficiency results in increased expression of IRAK2 mRNA] (PMID 23452621)
- Resveratrol inhibits the reaction [Oxygen deficiency results in increased expression of IRAK2 mRNA] (PMID 23452621)
- alpha-cyano-(3,4-dihydroxy)-N-benzylcinnamide promotes the reaction [Folic Acid inhibits the reaction [Oxygen deficiency results in increased phosphorylation of JAK2 protein]] (PMID 29685624)
- Folic Acid inhibits the reaction [Oxygen deficiency results in increased phosphorylation of JAK2 protein] (PMID 29685624)
- 3,5-bis(2-fluorobenzylidene)piperidin-4-one inhibits the reaction [Oxygen deficiency results in increased expression of JUN mRNA] (PMID 23452621)
- Curcumin inhibits the reaction [Oxygen deficiency results in increased expression of JUN mRNA] (PMID 23452621)
- Genistein inhibits the reaction [Oxygen deficiency results in increased expression of JUN mRNA] (PMID 23452621)
- Plant Extracts inhibits the reaction [Oxygen deficiency results in increased expression of JUN mRNA] (PMID 23452621)
- Resveratrol inhibits the reaction [Oxygen deficiency results in increased expression of JUN mRNA] (PMID 23452621)
- [KDM1A protein binds to RCOR1 protein] promotes the reaction [Oxygen deficiency results in decreased expression of MLH1 mRNA] (PMID 25043185)
- [KDM1A protein binds to RCOR1 protein] promotes the reaction [Oxygen deficiency results in decreased expression of MLH1 protein] (PMID 25043185)
- [KDM1A protein binds to RCOR1 protein] promotes the reaction [Oxygen deficiency results in increased methylation of MLH1 promoter] (PMID 25043185)
- KDM1A protein promotes the reaction [Oxygen deficiency results in decreased expression of MLH1 mRNA] (PMID 25043185)
- KDM1A protein promotes the reaction [Oxygen deficiency results in increased methylation of MLH1 promoter] (PMID 25043185)
- Oxygen deficiency promotes the reaction [KDM1A protein binds to MLH1 promoter] (PMID 25043185)
- Oxygen deficiency promotes the reaction [KDM3A protein binds to SPRY2 promoter] (PMID 20881000)
- [cobaltous chloride results in decreased abundance of Oxygen] promotes the reaction [SUMO1 protein binds to KDM4A protein] (PMID 38727079)
- [cobaltous chloride results in decreased abundance of Oxygen] which results in increased expression of KDM4A protein (PMID 38727079)
- KDM4A protein affects the reaction [[cobaltous chloride results in decreased abundance of Oxygen] which results in increased expression of SLC7A11 mRNA] (PMID 38727079)
- KDM4A protein affects the reaction [[cobaltous chloride results in decreased abundance of Oxygen] which results in increased expression of SLC7A11 protein] (PMID 38727079)
- KDM5B protein promotes the reaction [Oxygen deficiency results in decreased expression of MLH1 mRNA] (PMID 25043185)
- [Apigenin co-treated with Oxygen deficiency] affects the phosphorylation of KDR protein (PMID 35513012)
- SENP1 protein affects the reaction [Oxygen deficiency results in increased expression of KDR protein] (PMID 31953908)
- [Ozone co-treated with Oxygen] inhibits the reaction [KEAP1 protein results in increased degradation of NFE2L2 protein] (PMID 29864481)
- [Ozone co-treated with Oxygen] results in increased expression of KEAP1 protein (PMID 26270818)
- KL protein affects the reaction [Oxygen deficiency results in increased expression of TGFB1 protein] (PMID 35123992)
- KL protein affects the reaction [pregna-4,17-diene-3,16-dione inhibits the reaction [Oxygen deficiency results in increased expression of TP53 protein]] (PMID 35123992)
- pregna-4,17-diene-3,16-dione inhibits the reaction [Oxygen deficiency results in decreased expression of KL protein] (PMID 35123992)
- [Oxygen co-treated with Ozone co-treated with Cannabidiol] results in decreased expression of KRAS mRNA (PMID 32992648)
- [Oxygen co-treated with Ozone] results in decreased expression of KRAS mRNA (PMID 32992648)
- 3-(5'-hydroxymethyl-2'-furyl)-1-benzylindazole inhibits the reaction [Oxygen deficiency results in increased expression of L1CAM mRNA] (PMID 28574600)
- 3-(5'-hydroxymethyl-2'-furyl)-1-benzylindazole inhibits the reaction [Oxygen deficiency results in increased expression of L1CAM protein] (PMID 28574600)
- diallyl trisulfide inhibits the reaction [Oxygen deficiency results in increased expression of L1CAM mRNA] (PMID 28574600)
- diallyl trisulfide inhibits the reaction [Oxygen deficiency results in increased expression of L1CAM protein] (PMID 28574600)
- TP53 protein mutant form promotes the reaction [Oxygen deficiency results in increased expression of LAMC1 mRNA] (PMID 30381462)
- SMARCA2 protein promotes the reaction [Oxygen deficiency results in increased expression of LAMC2 mRNA] (PMID 30381462)
- SMARCA4 protein promotes the reaction [Oxygen deficiency results in increased expression of LAMC2 mRNA] (PMID 30381462)
- TP53 protein mutant form promotes the reaction [Oxygen deficiency results in increased expression of LAMC2 mRNA] (PMID 30381462)
- TP53 protein mutant form promotes the reaction [Oxygen deficiency results in increased expression of LAMC2 protein] (PMID 30381462)
- [Oxygen deficiency co-treated with Glucose deficiency] results in increased expression of LAMP2 protein (PMID 21392095)
- [Ascorbic Acid co-treated with alpha-Tocopherol co-treated with ferulic acid] inhibits the reaction [[Ozone co-treated with Oxygen] results in increased secretion of LDHA protein] (PMID 26270818)
- bruceine D affects the reaction [Oxygen deficiency affects the expression of LDHA protein] (PMID 34900531)
- Cadmium inhibits the reaction [Oxygen deficiency results in increased expression of LDHA mRNA] (PMID 10866824)
- Niclosamide inhibits the reaction [Oxygen deficiency results in increased expression of LDHA mRNA] (PMID 36318118)
- Oxygen inhibits the reaction [Oxygen deficiency results in increased expression of LDHA protein] (PMID 22363556)
- [Ozone co-treated with Oxygen] results in increased secretion of LDHA protein (PMID 26270818)
- LDHB protein affects the susceptibility to Oxygen deficiency (PMID 23437403)
- heclin inhibits the reaction [LINC01588 mRNA inhibits the reaction [Oxygen deficiency results in decreased expression of WWP2 protein]] (PMID 35258167)
- heclin inhibits the reaction [LINC01588 mRNA inhibits the reaction [Oxygen deficiency results in increased expression of SEPTIN4 protein]] (PMID 35258167)
- heclin inhibits the reaction [LINC01588 mRNA inhibits the reaction [Oxygen deficiency results in increased secretion of TNF protein]] (PMID 35258167)
- LINC01588 mRNA inhibits the reaction [Oxygen deficiency results in decreased expression of WWP2 protein] (PMID 35258167)
- LINC01588 mRNA inhibits the reaction [Oxygen deficiency results in increased expression of SEPTIN4 protein] (PMID 35258167)
- LINC01588 mRNA inhibits the reaction [Oxygen deficiency results in increased secretion of TNF protein] (PMID 35258167)
- deguelin inhibits the reaction [Oxygen deficiency results in increased expression of LOX mRNA] (PMID 22745725)
- diallyl trisulfide inhibits the reaction [Oxygen deficiency results in increased expression of LOX mRNA] (PMID 28574600)
- GSK1210151A inhibits the reaction [Oxygen deficiency results in increased expression of LOX mRNA] (PMID 27292261)
- (+)-JQ1 compound inhibits the reaction [Oxygen deficiency results in increased expression of LOX mRNA] (PMID 27292261)
- molibresib inhibits the reaction [Oxygen deficiency results in increased expression of LOX mRNA] (PMID 27292261)
- 3-(5'-hydroxymethyl-2'-furyl)-1-benzylindazole inhibits the reaction [Oxygen deficiency results in increased expression of LOXL4 mRNA] (PMID 28574600)
- diallyl trisulfide inhibits the reaction [Oxygen deficiency results in increased expression of LOXL4 mRNA] (PMID 28574600)
- [Paclitaxel co-treated with FV-429 compound] inhibits the reaction [Oxygen deficiency results in increased expression of LRP6 protein] (PMID 34648812)
- Oxygen inhibits the reaction [LTA4H protein results in increased chemical synthesis of Leukotriene B4] (PMID 2827578)
- Oxygen inhibits the reaction [LTA4H protein results in increased hydrolysis of Leukotriene A4] (PMID 2827578)
- 3,5-bis(2-fluorobenzylidene)piperidin-4-one inhibits the reaction [Oxygen deficiency results in increased expression of LTBR mRNA] (PMID 23452621)
- Curcumin inhibits the reaction [Oxygen deficiency results in increased expression of LTBR mRNA] (PMID 23452621)
- Genistein inhibits the reaction [Oxygen deficiency results in increased expression of LTBR mRNA] (PMID 23452621)
- Plant Extracts inhibits the reaction [Oxygen deficiency results in increased expression of LTBR mRNA] (PMID 23452621)
- Resveratrol inhibits the reaction [Oxygen deficiency results in increased expression of LTBR mRNA] (PMID 23452621)
- [Chloroquine co-treated with Oxygen deficiency] results in increased lipidation of MAP1LC3B protein (PMID 33203845)
- Oxygen deficiency inhibits the reaction [Deoxyglucose results in increased prenylation of MAP1LC3B protein] (PMID 20593179)
- [Raloxifene Hydrochloride co-treated with Oxygen deficiency] results in increased lipidation of MAP1LC3B protein (PMID 33203845)
- Cannabidiol inhibits the reaction [[Oxygen co-treated with Ozone] results in decreased expression of MAP2K1 mRNA] (PMID 32992648)
- [Oxygen co-treated with Ozone co-treated with Cannabidiol] results in decreased expression of MAP2K1 mRNA (PMID 32992648)
- [Oxygen co-treated with Ozone] inhibits the reaction [Cannabidiol results in decreased expression of MAP2K1 mRNA] (PMID 32992648)
- [Oxygen co-treated with Ozone] results in decreased expression of MAP2K1 mRNA (PMID 32992648)
- Cannabidiol inhibits the reaction [[Oxygen co-treated with Ozone] results in decreased expression of MAP2K2 mRNA] (PMID 32992648)
- [Oxygen co-treated with Ozone co-treated with Cannabidiol] results in decreased expression of MAP2K2 mRNA (PMID 32992648)
- [Oxygen co-treated with Ozone] inhibits the reaction [Cannabidiol results in increased expression of MAP2K2 mRNA] (PMID 32992648)
- [Oxygen co-treated with Ozone] results in decreased expression of MAP2K2 mRNA (PMID 32992648)
- 3,5-bis(2-fluorobenzylidene)piperidin-4-one inhibits the reaction [Oxygen deficiency results in increased expression of MAP3K1 mRNA] (PMID 23452621)
- Curcumin inhibits the reaction [Oxygen deficiency results in increased expression of MAP3K1 mRNA] (PMID 23452621)
- Genistein inhibits the reaction [Oxygen deficiency results in increased expression of MAP3K1 mRNA] (PMID 23452621)
- Plant Extracts inhibits the reaction [Oxygen deficiency results in increased expression of MAP3K1 mRNA] (PMID 23452621)
- Resveratrol inhibits the reaction [Oxygen deficiency results in increased expression of MAP3K1 mRNA] (PMID 23452621)
- 2-(2-amino-3-methoxyphenyl)-4H-1-benzopyran-4-one inhibits the reaction [euscaphic acid promotes the reaction [Oxygen deficiency results in increased phosphorylation of MAPK1 protein]] (PMID 32298737)
- 2-(2-amino-3-methoxyphenyl)-4H-1-benzopyran-4-one inhibits the reaction [Oxygen deficiency results in increased phosphorylation of MAPK1 protein] (PMID 32298737)
- 2-(2-amino-3-methoxyphenyl)-4H-1-benzopyran-4-one inhibits the reaction [tormentic acid promotes the reaction [Oxygen deficiency results in increased phosphorylation of MAPK1 protein]] (PMID 32298737)
- 2-(4-morpholinyl)-8-phenyl-4H-1-benzopyran-4-one inhibits the reaction [euscaphic acid promotes the reaction [Oxygen deficiency results in increased phosphorylation of MAPK1 protein]] (PMID 32298737)
- 2-(4-morpholinyl)-8-phenyl-4H-1-benzopyran-4-one inhibits the reaction [Oxygen deficiency results in increased phosphorylation of MAPK1 protein] (PMID 32298737)
- 2-(4-morpholinyl)-8-phenyl-4H-1-benzopyran-4-one inhibits the reaction [tormentic acid promotes the reaction [Oxygen deficiency results in increased phosphorylation of MAPK1 protein]] (PMID 32298737)
- alpha-naphthoflavone inhibits the reaction [[Tetrachlorodibenzodioxin co-treated with Oxygen deficiency] results in increased phosphorylation of MAPK1 protein] (PMID 19578757)
- [betulin co-treated with Oxygen deficiency] results in increased phosphorylation of MAPK1 protein (PMID 33181113)
- [Betulinic Acid co-treated with Oxygen deficiency] results in increased phosphorylation of MAPK1 protein (PMID 33181113)
- dictamnine inhibits the reaction [Oxygen deficiency results in increased phosphorylation of MAPK1 protein] (PMID 30266538)
- euscaphic acid promotes the reaction [Oxygen deficiency results in increased phosphorylation of MAPK1 protein] (PMID 32298737)
- Folic Acid inhibits the reaction [Oxygen deficiency results in increased phosphorylation of MAPK1 protein] (PMID 26906511)
- genipin inhibits the reaction [Oxygen deficiency results in increased phosphorylation of MAPK1 protein] (PMID 29630948)
- [Oxygen co-treated with Ozone co-treated with Cannabidiol] results in decreased expression of MAPK1 mRNA (PMID 32992648)
- [Oxygen co-treated with Ozone] results in decreased expression of MAPK1 mRNA (PMID 32992648)
- [Tetrachlorodibenzodioxin co-treated with Oxygen deficiency] results in increased phosphorylation of MAPK1 protein (PMID 19578757)
- tormentic acid promotes the reaction [Oxygen deficiency results in increased phosphorylation of MAPK1 protein] (PMID 32298737)
- TXN protein promotes the reaction [Oxygen results in increased phosphorylation of MAPK1 protein] (PMID 20812253)
- U 0126 inhibits the reaction [Oxygen deficiency results in increased phosphorylation of MAPK1 protein] (PMID 26906511)
- dictamnine inhibits the reaction [Oxygen deficiency results in increased phosphorylation of MAPK14 protein] (PMID 30266538)
- 2-(2-amino-3-methoxyphenyl)-4H-1-benzopyran-4-one inhibits the reaction [euscaphic acid promotes the reaction [Oxygen deficiency results in increased phosphorylation of MAPK3 protein]] (PMID 32298737)
- 2-(2-amino-3-methoxyphenyl)-4H-1-benzopyran-4-one inhibits the reaction [Oxygen deficiency results in increased phosphorylation of MAPK3 protein] (PMID 32298737)
- 2-(2-amino-3-methoxyphenyl)-4H-1-benzopyran-4-one inhibits the reaction [tormentic acid promotes the reaction [Oxygen deficiency results in increased phosphorylation of MAPK3 protein]] (PMID 32298737)
- 2-(4-morpholinyl)-8-phenyl-4H-1-benzopyran-4-one inhibits the reaction [euscaphic acid promotes the reaction [Oxygen deficiency results in increased phosphorylation of MAPK3 protein]] (PMID 32298737)
- 2-(4-morpholinyl)-8-phenyl-4H-1-benzopyran-4-one inhibits the reaction [Oxygen deficiency results in increased phosphorylation of MAPK3 protein] (PMID 32298737)
- 2-(4-morpholinyl)-8-phenyl-4H-1-benzopyran-4-one inhibits the reaction [tormentic acid promotes the reaction [Oxygen deficiency results in increased phosphorylation of MAPK3 protein]] (PMID 32298737)
- alpha-naphthoflavone inhibits the reaction [[Tetrachlorodibenzodioxin co-treated with Oxygen deficiency] results in increased phosphorylation of MAPK3 protein] (PMID 19578757)
- [betulin co-treated with Oxygen deficiency] results in increased phosphorylation of MAPK3 protein (PMID 33181113)
- [Betulinic Acid co-treated with Oxygen deficiency] results in increased phosphorylation of MAPK3 protein (PMID 33181113)
- dictamnine inhibits the reaction [Oxygen deficiency results in increased phosphorylation of MAPK3 protein] (PMID 30266538)
- euscaphic acid promotes the reaction [Oxygen deficiency results in increased phosphorylation of MAPK3 protein] (PMID 32298737)
- Folic Acid inhibits the reaction [Oxygen deficiency results in increased phosphorylation of MAPK3 protein] (PMID 26906511)
- genipin inhibits the reaction [Oxygen deficiency results in increased phosphorylation of MAPK3 protein] (PMID 29630948)
- [Tetrachlorodibenzodioxin co-treated with Oxygen deficiency] results in increased phosphorylation of MAPK3 protein (PMID 19578757)
- tormentic acid promotes the reaction [Oxygen deficiency results in increased phosphorylation of MAPK3 protein] (PMID 32298737)
- TXN protein promotes the reaction [Oxygen results in increased phosphorylation of MAPK3 protein] (PMID 20812253)
- U 0126 inhibits the reaction [Oxygen deficiency results in increased phosphorylation of MAPK3 protein] (PMID 26906511)
- dictamnine inhibits the reaction [Oxygen deficiency results in increased phosphorylation of MAPK8 protein] (PMID 30266538)
- SB 203580 inhibits the reaction [Oxygen deficiency results in increased activity of MAPK8 protein] (PMID 13679210)
- SLC2A1 protein inhibits the reaction [Oxygen deficiency results in increased activity of MAPK8 protein] (PMID 10780954)
- TXN protein promotes the reaction [Oxygen results in increased phosphorylation of MAPK8 protein] (PMID 20812253)
- TXN protein promotes the reaction [Oxygen results in increased phosphorylation of MAPK9 protein] (PMID 20812253)
- alpha-naphthoflavone inhibits the reaction [Tetrachlorodibenzodioxin promotes the reaction [Oxygen deficiency results in increased expression of MDM2 mRNA]] (PMID 19578757)
- [Cisplatin co-treated with eprenetapopt co-treated with Oxygen deficiency] results in increased expression of MDM2 mRNA (PMID 29690507)
- [Oxygen deficiency co-treated with eprenetapopt] results in increased expression of MDM2 mRNA (PMID 29690507)
- Tetrachlorodibenzodioxin promotes the reaction [Oxygen deficiency results in increased expression of MDM2 mRNA] (PMID 19578757)
- Tetrachlorodibenzodioxin promotes the reaction [Oxygen deficiency results in increased expression of MDM2 protein] (PMID 19578757)
- Metformin inhibits the reaction [Oxygen deficiency results in decreased expression of MIR19A mRNA] (PMID 33476677)
- Decitabine inhibits the reaction [Oxygen deficiency results in decreased expression of MLH1 mRNA] (PMID 25043185)
- Decitabine inhibits the reaction [Oxygen deficiency results in increased methylation of MLH1 promoter] (PMID 25043185)
- RCOR1 protein promotes the reaction [Oxygen deficiency results in increased methylation of MLH1 promoter] (PMID 25043185)
- Cadmium Chloride inhibits the reaction [Oxygen deficiency results in decreased expression of MMP1 mRNA] (PMID 20193091)
- Oxygen deficiency promotes the reaction [Chloroquine results in increased expression of MMP13 mRNA] (PMID 24273604)
- TLR9 protein promotes the reaction [Oxygen deficiency promotes the reaction [Chloroquine results in increased expression of MMP13 mRNA]] (PMID 24273604)
- cyanidin-3-O-beta-glucopyranoside inhibits the reaction [Oxygen deficiency results in increased expression of and results in increased activity of MMP2 protein] (PMID 24518827)
- genipin inhibits the reaction [Oxygen deficiency results in increased expression of MMP2 protein] (PMID 29630948)
- marimastat inhibits the reaction [Oxygen deficiency results in increased expression of MMP2 protein] (PMID 22340517)
- Minocycline inhibits the reaction [Oxygen deficiency results in increased expression of MMP2 mRNA] (PMID 24292262)
- Mustard Gas inhibits the reaction [Oxygen deficiency results in increased expression of MMP2 mRNA] (PMID 26082309)
- Mustard Gas inhibits the reaction [Oxygen deficiency results in increased expression of MMP2 protein] (PMID 26082309)
- [Oxygen deficiency co-treated with Blood Glucose deficiency] results in increased expression of MMP2 mRNA (PMID 31816286)
- [Oxygen deficiency co-treated with Blood Glucose deficiency] results in increased expression of MMP2 protein (PMID 31816286)
- Oxygen deficiency results in increased expression of and results in increased activity of MMP2 protein (PMID 24518827)
- [TNFRSF8 protein co-treated with Oxygen deficiency] results in decreased secretion of MMP2 protein (PMID 29984229)
- trichostatin A inhibits the reaction [Oxygen deficiency results in increased expression of MMP2 mRNA] (PMID 26509796)
- trichostatin A inhibits the reaction [Oxygen deficiency results in increased expression of MMP2 protein] (PMID 26509796)
- zafirlukast inhibits the reaction [[Oxygen deficiency co-treated with Blood Glucose deficiency] results in increased expression of MMP2 mRNA] (PMID 31816286)
- zafirlukast inhibits the reaction [[Oxygen deficiency co-treated with Blood Glucose deficiency] results in increased expression of MMP2 protein] (PMID 31816286)
- 3,5-bis(2-fluorobenzylidene)piperidin-4-one inhibits the reaction [Oxygen deficiency results in increased expression of MMP7 mRNA] (PMID 23452621)
- Curcumin inhibits the reaction [Oxygen deficiency results in increased expression of MMP7 mRNA] (PMID 23452621)
- Genistein inhibits the reaction [Oxygen deficiency results in increased expression of MMP7 mRNA] (PMID 23452621)
- Plant Extracts inhibits the reaction [Oxygen deficiency results in increased expression of MMP7 mRNA] (PMID 23452621)
- Resveratrol inhibits the reaction [Oxygen deficiency results in increased expression of MMP7 mRNA] (PMID 23452621)
- genipin inhibits the reaction [Oxygen deficiency results in increased expression of MMP9 protein] (PMID 29630948)
- Mustard Gas inhibits the reaction [Oxygen deficiency results in increased expression of MMP9 mRNA] (PMID 26082309)
- Mustard Gas inhibits the reaction [Oxygen deficiency results in increased expression of MMP9 protein] (PMID 26082309)
- [Oxygen deficiency co-treated with Blood Glucose deficiency] results in increased expression of MMP9 mRNA (PMID 31816286)
